Snaclec lebecetin subunit alpha (UniProt P84038, HMDBP13437)

Organism: Macrovipera lebetinus
Specific function: Binds to the platelet GPIb/IX/V receptor system and inhibits ristocetin-induced platelet aggregation in human platelet-rich plasma. Strongly inhibits platelet aggregation induced by ADP, calcium ionophore, thrombin and collagen. Does not inhibit U46619-induced platelet aggregation.

Associated metabolites:
Calcium ionophore

Gene Ontology:
Cellular component: extracellular region
Molecular function: toxin activity

References:
PMID 14499586